Deptor depletion is associated with different pathway
Deptor: not only a mTOR inhibitor. Valeria Catena, et al. J Exp Clin Cancer Res. 2017;36:12. PMC5237168, F4

Deptor depletion is associated with different pathway. The outcome of Deptor depletion depends on cellular context. In myocytes, loss of Deptor expression contributes to proliferation, whereas decreased levels of Deptor in other tissues mediate the apoptotic response by activating caspase 3 or enhancing ER stress
